Type: metabolite

Targets:
- α1A-adrenoceptor [ADRA1A] (agonist, full agonist; pKi 5.0; human; PMID 7815325)
- α1B-adrenoceptor [ADRA1B] (agonist, full agonist; pKi 5.1; human; PMID 7651358)
- α1D-adrenoceptor [ADRA1D] (agonist, full agonist; pKi 6.0; human; PMID 7651358)

Ligand: (+)-adrenaline